Pathway: L-tryptophan degradation via kynurenine pathway
Organism: Xanthomonas campestris pv. campestris (strain ATCC 33913 / DSM 3586 / NCPPB 528 / LMG 568 / P 25)

Class: Amino-acid degradation

Sub-pathway: L-kynurenine from L-tryptophan
Step 1 of 2: Tryptophan 2,3-dioxygenase, gene kynA (XCC0432), UniProt Q8PDA8, EC 1.13.11.11
  L-tryptophan + O2 = N-formyl-L-kynurenine [RHEA:24536] PMID:17197414, PMID:18783250
  Cofactors: heme
  Regulation: Weakly inhibited by D-tryptophan.
  Evidence for the pathway: by sequence model
